(1S,15R,16S)-4-methoxy-9-azatetracyclo[7.6.1.02,7.012,16]hexadeca-2,4,6,12-tetraene-5,15-diol (cpd33347) in ModelSEED biochemistry

formula C16H20NO3, charge 1, mass 273.331; SMILES COc1cc2c(cc1O)C[NH+]1CCC3=CC[C@@H](O)[C@@H]2[C@@H]31; InChIKey KYCRETLRESMMIM-DAXOMENPSA-O

MetaCyc CPD-19464

Formed in:
- Donor-H2 + noroxopluviine <=> Acceptor + (1S,15R,16S)-4-methoxy-9-azatetracyclo[7.6.1.02,7.012,16]hexadeca-2,4,6,12-tetraene-5,15-diol (rxn47293)
Consumed in:
- O2 + Reduced flavin + (1S,15R,16S)-4-methoxy-9-azatetracyclo[7.6.1.02,7.012,16]hexadeca-2,4,6,12-tetraene-5,15-diol <=> 2 H2O + H+ + Caranine + Flavin (rxn44993)